Organism: Brucella abortus (strain S19)

Sub-pathway: coproporphyrinogen-III from 5-aminolevulinate
Step 2 of 4: Porphobilinogen deaminase, gene hemC (BAbS19_I17690), UniProt B2S842, EC 2.5.1.61
  4 porphobilinogen + H2O = hydroxymethylbilane + 4 NH4(+) [RHEA:13185]
  Cofactors: dipyrromethane
  Evidence for the pathway: by sequence model
Step 4 of 4: Uroporphyrinogen decarboxylase, gene hemE (BAbS19_I19350), UniProt B2S965, EC 4.1.1.37
  uroporphyrinogen III + 4 H(+) = coproporphyrinogen III + 4 CO2 [RHEA:19865]
  Location: Cytoplasm
  Evidence for the pathway: by sequence model

Sub-pathway: protoporphyrinogen-IX from coproporphyrinogen-III (O2 route)
Step 1 of 1: Oxygen-dependent coproporphyrinogen-III oxidase, gene hemF (BAbS19_I14640), UniProt B2S710, EC 1.3.3.3
  coproporphyrinogen III + O2 + 2 H(+) = protoporphyrinogen IX + 2 CO2 + 2 H2O [RHEA:18257]
  Cofactors: a divalent metal cation
  Location: Cytoplasm
  Evidence for the pathway: by sequence model

Pathway: protoporphyrin-IX biosynthesis (porphyrin-containing compound metabolism) in Brucella abortus (strain S19).
